Pathway figure: Schematic representation of the effects of RhoA/ROCK signaling pathway inhibition on membrane FasL expression and lymphocytes apoptosis
Paper: Statins Stimulate In Vitro Membrane FasL Expression and Lymphocyte Apoptosis through RhoA/ROCK Pathway in Murine Melanoma Cells. Guillaume Sarrabayrouse, et al. Neoplasia. 2007 Dec;9(12):1078-1090. PMC2134904, F7
Automatic matches of the figure's words to Homo sapiens gene names (unchecked): RHOA, C3, FAS

Caption: Schematic representation of the effects of RhoA/ROCK signaling pathway inhibition on membrane FasL expression and lymphocytes apoptosis. In vitro treatments of B16F10 melanoma cells with inhibitors of the RhoA/ROCK pathway increase the membrane FasL expression on these treated tumor cells. This (over)expression promoted the apoptosis of Fas-sensitive lymphocytes.
